Glycogen biosynthesis in Rhodopseudomonas palustris (strain BisB5)

Class: Glycan biosynthesis

Member: Glycogen synthase, gene glgA (RPD_0344), UniProt Q13EA7, EC 2.4.1.21
  [(1->4)-alpha-D-glucosyl](n) + ADP-alpha-D-glucose = [(1->4)-alpha-D-glucosyl](n+1) + ADP + H(+) [RHEA:18189]
  Evidence for the pathway: by sequence model
Member: 1,4-alpha-glucan branching enzyme GlgB, gene glgB (RPD_3484), UniProt Q133N2, EC 2.4.1.18
  Transfers a segment of a (1->4)-alpha-D-glucan chain to a primary hydroxy group in a similar glucan chain.
  Evidence for the pathway: by sequence model
Member: Glucose-1-phosphate adenylyltransferase, gene glgC (RPD_0345), UniProt Q13EA6, EC 2.7.7.27
  alpha-D-glucose 1-phosphate + ATP + H(+) = ADP-alpha-D-glucose + diphosphate [RHEA:12120]
  Function: Involved in the biosynthesis of ADP-glucose, a building block required for the elongation reactions to produce glycogen. Catalyzes the reaction between ATP and alpha-D-glucose 1-phosphate (G1P) to produce pyrophosphate and ADP-Glc.
  Evidence for the pathway: by sequence model
